beta-D-glucosyl-(1<->1)-N-octadecanoylsphing-4-enine (cpd41315) in ModelSEED biochemistry

formula C42H81NO8, charge 0; SMILES CCCCCCCCCCCCC/C=C/[C@@H](O)[C@H](CO[C@@H]1O[C@H](CO)[C@@H](O)[C@H](O)[C@H]1O)NC(=O)CCCCCCCCCCCCCCCCC; InChIKey YMYQEDCYNANIPI-DYJXBSQNSA-N

Synonyms: C18 GlcCer; GlcCer(d18:1/18:0); N-(octadecanoyl)-1-beta-glucosyl-sphing-4-enine; N-[(2S,3R,4E)-1-(beta-D-glucopyranosyloxy)-3-hydroxyoctadec-4-en-2-yl]octadecanamide; beta-D-glucosyl-N-stearoylsphingosine

ChEBI 84719

Consumed in:
- H2O + beta-D-glucosyl-(1<->1)-N-octadecanoylsphing-4-enine <=> D-Glucose + N-octadecanoylsphing-4-enine (rxn54637)
- Cholesterol + beta-D-glucosyl-(1<->1)-N-octadecanoylsphing-4-enine <=> Cholesteryl-beta-D-glucoside + N-octadecanoylsphing-4-enine (rxn56895)